Pathway figure: Disruption of phenylalanine hydroxylase reduces adult lifespan and fecundity, and impairs embryonic development in parthenogenetic pea aphids
Paper: Disruption of phenylalanine hydroxylase reduces adult lifespan and fecundity, and impairs embryonic development in parthenogenetic pea aphids. Pierre Simonet, et al. Sci Rep. 2016;6:34321. PMC5046115, Figure 1
Text mining of the figure suggests these Homo sapiens genes: TYR, CYP19A1

Caption: Schematic representation of the tyrosine integrated pathway between the pea aphid (light green rectangle) and its primary endosymbiont (light beige rectangle). Enzymes are indicated with their Enzyme Commission (EC) numbers at the corresponding reactions: red, pea aphid enzyme-coding genes; blue, Buchnera enzyme-coding genes; purple, Buchnera missing genes. Single line and double line arrows represent metabolic reactions and transport steps, respectively. Solid arrows indicate annotated events whereas dotted arrows refer to possible events. Abbreviations: Phe, phenylalanine; Tyr, tyrosine. Figure adapted from Rabatel et al.
